Organism: Homo sapiens

Regulation collected from pathway and interaction resources:
IL6 (Interleukin-6) activates [this gene product] [BEL-Large-Corpus, REACH, RLIMS-P, Sparser, Wang; PMID 10845908, 11056211, 11322950, 11728826, 12643014, 16036105, 16278387, 16413512, 16520748, 17081797, 17142955, 17237271, 18611949, 19267906, 19380824, 19502419, 19741197, 19962667, 20053726, 20185553, 20371721, 21442031, 21538419, 21617181, 21619877, 21625597, 22079905, 22236378, 22698915, 22829072, 22844518, 22905257, 23352233, 23438478, 23583378, 23782265, 24078775, 24197137, 24410832, 24496235, 24513872, 24520293, 24533098, 24619648, 24655440, 24661007, 24687132, 24721162, 24743777, 24789104, 24883303, 25400510, 25452693, 25740948, 25750173, 25881314, 26010889, 26061710, 26101800, 26166037, 26291658, 26417930, 26580615, 26823495, 26883202, 26892021, 26893580, 26912317, 26945971, 27074565, 27076684, 27108527, 27311882, 27795451, 27840174, 27866206, 27995459, 28001439, 28128332, 28222632, 28602977, 28687744, 28722170, 28881473, 28955792, 29082496, 29237778, 29270528, 29330478, 29410184, 29606890, 29636527, 29662014, 29702530, 29807795, 30143645, 30185178, 30606233, 30675525, 30918582, 31118769, 31201357, 31698775, 31803051, 31817171, 31900385, 32855767, 32940862, 33015502, 33262462, 33392396, 33413536, 33428604, 33594167, 33618332, 33763491, 33828598, 35096622]
PKM (Pyruvate kinase PKM) activates [this gene product] [HPRD, PhosphoSite, REACH, RLIMS-P, SIGNOR, Sparser, Wang, iPTMnet, phosphoELM; PMID 11803465, 12075083, 12626585, 12637586, 14701810, 15077188, 15151905, 15615703, 15786731, 15950906, 16319070, 16469875, 17360477, 17401459, 17565041, 18430728, 18498667, 18718905, 18939995, 19147545, 19159681, 20455003, 20826784, 21098725, 21166956, 21481791, 21575192, 22153071, 22306293, 23906537, 24316223, 24793791, 25915428, 25962054, 26008966, 26175413, 26307676, 26675255, 26699492, 26787900, 27086926, 27181202, 27344175, 27748760, 27941883, 28288136, 29162862, 30054295, 31914141, 31976162, 32087696, 32094172, 32164483, 33512408, 33513694, 33774038, 33774344, 33820781, 33824475, 33839684, 33846242, 33909625, 33986510, 34031055, 34066153, 34067421, 34118143, 34247191, 34433042, 34502195, 34531850, 34543857, 34703823, 34744770, 34764490, 34838714, 34900727, 8626374, 22896695, 22901803, 23791887, 24115444, 24972138, 25661370, 26542452, 27080861, 28978186, 29127353, 29463470, 29468140, 31921178, 32121279, 32195169, 32545446, 32697823, 33013387, 33324209, 34858390]
JAK1 (Tyrosine-protein kinase JAK1) activates (majority of sources) or inhibits [this gene product] [CancerCellMap, Cui2007, HINT, HPRD, HPRD-phos, InnateDB, KEGG, KEGG-MEDICUS, NCI-PID, NetPath, PhosphoPoint, PhosphoSite, REACH, RLIMS-P, Reactome, SIGNOR, SPIKE, Sparser, Wang, iPTMnet, phosphoELM; PMID 15284024, 11751884, 25065853, 31462771, 10918587, 11294897, 11350938, 11940572, 12244095, 12576423, 12626508, 14551213, 16497976, 17016520, 17389395, 19901323, 8626374, 11722592, 8272872, 9566874, 11429593, 11850821, 15592455, 9083098, 9305919, 9582023, 17595657, 18691551, 19723038, 22268811, 22905257, 22939972, 23218517, 23406316, 24501689, 25185686, 26260587, 29464030, 30143645, 32707998, 32788655, 33277798, 24710148, 21690253, 10851062, 11163236, 11306517, 11418623, 11564763, 11706020, 12040185, 12093291, 12244150, 12351624, 12517932, 12626585, 12759422, 14565860, 14764663, 15261459, 15805299, 17878297, 18389480, 18669613, 18941194, 19535621, 20169197, 20966397, 21098725, 21420464, 23124025, 23331499, 25297818, 27774606, 29145629, 7796300, 8085155, 8662591, 8662795, 8662928, 8756628, 9535918, 9651359]
JAK2 (Tyrosine-protein kinase JAK2) activates [this gene product] [BioGRID, CancerCellMap, Cui2007, HINT, HPRD, HPRD-phos, InnateDB, KEGG, KEGG-MEDICUS, NCI-PID, NetPath, PhosphoPoint, PhosphoSite, REACH, RLIMS-P, SIGNOR, SPIKE, SignaLink3, Sparser, Wang, iPTMnet, phosphoELM; PMID 27351213, 34707127, 9211920, 15156153, 15284024, 23838182, 30413785, 10918587, 11294897, 11350938, 11940572, 12244095, 12576423, 12626508, 14551213, 16497976, 17016520, 17389395, 19901323, 8626374, 10925297, 11429593, 11850821, 15592455, 8272872, 9083098, 9305919, 9566874, 9582023, 16306356, 10207096, 12529382, 15322111, 18525315, 20798359, 21285325, 22000926, 22268811, 22293089, 22470194, 23084476, 23166634, 23326583, 23406316, 24501689, 25986861, 26188635, 26283544, 26664907, 27279256, 27783096, 28827891, 28884137, 28923114, 28978186, 29147463, 29290793, 29449694, 29464030, 29630659, 30404206, 31871498, 32030510, 32144852, 32731620, 32929154, 33140053, 33277798, 33361763, 33526787, 33795649, 34066153, 34072430, 34542605, 9575217, 12595539, 11445068, 18988627, 19834108, 21071413, 23331499]
SRC (Proto-oncogene tyrosine-protein kinase Src) activates [this gene product] [Adhesome, BEL-Large-Corpus, CancerCellMap, Cui2007, HINT, HPRD, HPRD-phos, KEGG, NCI-PID, NetPath, PhosphoPoint, PhosphoSite, REACH, RLIMS-P, SIGNOR, SPIKE, Sparser, Wang, iPTMnet, phosphoELM; PMID 10982829, 12244095, 15313931, 18070987, 8657134, 9154828, 9582023, 14963038, 19372587, 10918587, 11294897, 11350938, 11940572, 12576423, 12626508, 14551213, 16497976, 17016520, 17389395, 19901323, 8626374, 8272872, 9566874, 11429593, 11850821, 15037656, 15592455, 9083098, 9305919, 10815799, 11404481, 15212693, 15979846, 22303479, 23350355, 23825704, 23928694, 24743777, 24922077, 25185686, 27472461, 28415760, 28978186, 29036202, 29082496, 29568932, 30717267, 32325185, 9344858, 9484840, 16713569, 21690253]
PRKCD (Protein kinase C delta type) inhibits (majority of sources) or activates [this gene product] [HPRD, HPRD-phos, NCI-PID, NetPath, PhosphoPoint, PhosphoSite, REACH, RLIMS-P, SIGNOR, SPIKE, Sparser, Wang, iPTMnet, phosphoELM; PMID 10446219, 10521505, 11350938, 12576423, 12763138, 14551213, 18491316, 18669648, 18691976, 19413330, 20058876, 20068231, 9343414, 9872331, 11335711, 15465816, 12361954, 12754505, 12754506, 12754507, 15677447, 16418226, 16951338, 25280942, 27036017, 27458446, 30739581, 7537214, 7678052, 8140422, 8164674, 8272872, 8626374, 8662591, 9880505]
EGFR (Epidermal growth factor receptor) activates [this gene product] [BEL-Large-Corpus, BioGRID, CancerCellMap, Cui2007, HINT, HPRD, InnateDB, IntAct, Lit-BM-17, NetPath, PhosphoPoint, REACH, RLIMS-P, SIGNOR, SPIKE, Wang; PMID 18258752, 20145033, 12070153, 12873986, 14966128, 15284024, 15657067, 15950906, 24135280, 24189400, 24658140, 25402006, 14963038, 25241761, 31980649, 35512704, 10358079, 15485908, 21573184, 23956138, 9756944, 20032199, 15951569, 20030624, 23318430, 23894143, 24073326, 24743777, 25185686, 29036202, 14967450, 22693070, 17145710]
RET (Proto-oncogene tyrosine-protein kinase receptor Ret) activates [this gene product] [BEL-Large-Corpus, BioGRID, HPRD, Lit-BM-17, PhosphoPoint, PhosphoSite, REACH, RLIMS-P, SPIKE, SignaLink3, Sparser, Wang, phosphoELM; PMID 11536047, 12637586, 15485908, 10918587, 11294897, 11350938, 11429593, 11850821, 11940572, 12244095, 12576423, 12626508, 14551213, 15592455, 8272872, 8626374, 9083098, 9305919, 9566874, 9582023, 25241761, 15212693, 17209045, 25047660, 16189514, 23331499]
HCK (Tyrosine-protein kinase HCK) activates [this gene product] [HPRD, HPRD-phos, NCI-PID, PhosphoPoint, PhosphoSite, SIGNOR, iPTMnet, phosphoELM; PMID 10918587, 11294897, 11350938, 11940572, 12244095, 12576423, 12626508, 14551213, 16497976, 17016520, 17389395, 19901323, 8626374, 11429593, 11850821, 15592455, 8272872, 9083098, 9305919, 9566874, 9582023, 10815799, 11404481, 9344858, 9484840]
MAPK3 (Mitogen-activated protein kinase 3) activates (majority of sources) or inhibits [this gene product] [HPRD, HPRD-phos, Kinexus, NCI-PID, PhosphoPoint, PhosphoSite, SIGNOR, SPIKE, SignaLink3, Sparser, Wang, iPTMnet, phosphoELM; PMID 10446219, 10521505, 11350938, 12576423, 12763138, 14551213, 18491316, 18669648, 18691976, 19413330, 20058876, 20068231, 9343414, 9872331, 11335711, 15465816, 11404481, 19723038, 32167126, 11780390, 12681450, 18448488, 10417333, 18988627, 23331499]
MTOR (Serine/threonine-protein kinase mTOR) activates [this gene product] [BioGRID, HINT, HPRD, InnateDB, NCI-PID, REACH, RLIMS-P, SIGNOR, Sparser, Wang, iPTMnet; PMID 10660304, 15522880, 24931163, 12796477, 16740698, 18365011, 18691976, 19997066, 22408571, 23055980, 24423131, 25206479, 26241748, 26573296, 26775702, 27126953, 27384580, 27521216, 29212252, 29228628, 29588647, 29661831, 30923750, 32377533, 34543857]
MAPK1 (Mitogen-activated protein kinase 1) activates (majority of sources) or inhibits [this gene product] [Adhesome, BEL-Large-Corpus, HINT, HPRD, HPRD-phos, InnateDB, Kinexus, NCI-PID, NetPath, PhosphoPoint, PhosphoSite, REACH, SIGNOR, SPIKE, Wang, iPTMnet, phosphoELM; PMID 15979846, 26733474, 10446219, 10521505, 11350938, 12576423, 12763138, 14551213, 18491316, 18669648, 18691976, 19413330, 20058876, 20068231, 9343414, 9872331, 11335711, 15465816, 11780390, 11404481, 33809036, 12681450, 18448488]
ALK (ALK tyrosine kinase receptor) activates [this gene product] [BEL-Large-Corpus, HPRD, PhosphoPoint, PhosphoSite, SIGNOR, SPIKE, SignaLink3, Wang, iPTMnet, phosphoELM; PMID 10918587, 11294897, 11350938, 11429593, 11850821, 11940572, 12244095, 12576423, 12626508, 14551213, 15592455, 8272872, 8626374, 9083098, 9305919, 9566874, 9582023, 15212693, 14968112, 16084951, 17145710, 23331499]
FGFR3 (Fibroblast growth factor receptor 3) activates [this gene product] [HPRD, HPRD-phos, PhosphoPoint, PhosphoSite, REACH, SIGNOR, iPTMnet, phosphoELM; PMID 10918587, 11294897, 11350938, 11940572, 12244095, 12576423, 12626508, 14551213, 16497976, 17016520, 17389395, 19901323, 8626374, 11429593, 11850821, 15592455, 8272872, 9083098, 9305919, 9566874, 9582023, 29030113]
LEP (Leptin) activates [this gene product] [REACH, Sparser, Wang; PMID 12049654, 14726256, 15581426, 18718531, 19774101, 20656889, 22000926, 22133921, 22359610, 24410832, 24561183, 25594176, 25995968, 26000480, 26636769, 27050378, 27366905, 27479085, 28750624, 29311632, 30632310, 31788330]
MAPK8 (Mitogen-activated protein kinase 8) activates [this gene product] [Adhesome, BEL-Large-Corpus, BioGRID, HINT, HPRD, HPRD-phos, InnateDB, PhosphoPoint, PhosphoSite, REACH, SIGNOR, SignaLink3, Sparser, Wang, iPTMnet, phosphoELM; PMID 10521505, 15979846, 12562765, 10446219, 11350938, 12576423, 12763138, 14551213, 18491316, 18669648, 18691976, 19413330, 20058876, 20068231, 9343414, 9872331, 11335711, 15465816, 21702955, 23255093, 17502367, 23331499]
FGFR4 (Fibroblast growth factor receptor 4) activates [this gene product] [HPRD, HPRD-phos, PhosphoPoint, PhosphoSite, SIGNOR, iPTMnet, phosphoELM; PMID 10918587, 11294897, 11350938, 11940572, 12244095, 12576423, 12626508, 14551213, 16497976, 17016520, 17389395, 19901323, 8626374, 11429593, 11850821, 15592455, 8272872, 9083098, 9305919, 9566874, 9582023]
CDK5 (Cyclin-dependent kinase 5) activates [this gene product] [Kinexus, PhosphoSite, REACH, RLIMS-P, SIGNOR, Sparser, iPTMnet; PMID 12763138, 15096606, 16651438, 16879821, 19156541, 23941877, 25038288, 26198700, 27917404, 28114390, 28640256, 29662014, 31614664, 31910742, 32482054, 32670025, 33098871, 33396266, 34207842, 34814918]
TYK2 (Non-receptor tyrosine-protein kinase TYK2) activates [this gene product] [PhosphoSite, REACH, Reactome, SIGNOR, Sparser, Wang; PMID 30910759, 23084476, 23406316, 27783096, 31694222, 10542297, 30029643, 12023369, 12626585, 14565860, 14764663, 15261459, 18389480, 21098725, 23124025, 23331499, 23673666, 25516297, 29145629, 8662928]
RPS6KA5 (Ribosomal protein S6 kinase alpha-5) activates [this gene product] [HPRD, HPRD-phos, Kinexus, PhosphoPoint, PhosphoSite, REACH, SIGNOR, iPTMnet, phosphoELM; PMID 10446219, 10521505, 11350938, 12576423, 12763138, 14551213, 18491316, 18669648, 18691976, 19413330, 20058876, 20068231, 9343414, 9872331, 11335711, 15465816, 23216800, 24705157, 20626350]
STAT1 (Signal transducer and activator of transcription 1-alpha/beta) acts on [this gene product] [CancerCellMap, Cui2007, HINT, HPRD, InnateDB, IntAct, Lit-BM-17, NetPath, REACH, RLIMS-P, Reactome, SPIKE, Wang; PMID 12070153, 15284024, 16007122, 26966684, 31462771, 33961781, 8662591, 25241761, 11594781, 11722592, 25609649, 8710878, 9535918, 9794795, 25226283, 29800237, 16189514]
EP300 (Histone acetyltransferase p300) activates [this gene product] [BioGRID, HINT, HPRD, HPRD-phos, InnateDB, REACH, SPIKE, Wang, iPTMnet; PMID 15649887, 18782771, 15653507, 15735682, 10205054, 25088002, 27242532, 11322950, 15509516, 16285960, 16713569, 7499365, 7530500, 8756628, 9590694]
EPHA3 (Ephrin type-A receptor 3) acts on [this gene product] [HPRD, HPRD-phos, PhosphoSite, iPTMnet, phosphoELM; PMID 10918587, 11294897, 11350938, 11940572, 12244095, 12576423, 12626508, 14551213, 16497976, 17016520, 17389395, 19901323, 8626374, 16186805]
IL10 (Interleukin-10) activates [this gene product] [REACH, Sparser, Wang; PMID 11777539, 19890111, 20681025, 21654841, 22904308, 23352233, 24513872, 25512602, 25762897, 26962683, 27183599, 29445144, 29682323, 33708210]
MAPKAPK2 (MAP kinase-activated protein kinase 2) acts on [this gene product] [Lit-BM-17, PhosphoSite, REACH, Sparser; PMID 10446219, 10521505, 11335711, 11350938, 12576423, 12763138, 14551213, 15465816, 9343414, 9872331, 25814554, 27458446, 29662014]
PIAS3 (E3 SUMO-protein ligase PIAS3) activates (majority of sources) or inhibits [this gene product] [BioGRID, CancerCellMap, Cui2007, HINT, HPRD, InnateDB, Lit-BM-17, MPPI, NetPath, SIGNOR, SPIKE, SignaLink3, Wang; PMID 20516148, 12804609, 9388184, 9724754, 11429412, 18037959, 21988832, 19569236, 15138572, 11266437, 11709556, 16189514, 23331499]
GRB2 (Growth factor receptor-bound protein 2) inhibits [this gene product] [NCI-PID, Wang; PMID 14498832, 14963038, 7680434, 7741752, 8071311, 8140422, 8378774, 8378775, 8397445, 8524316, 8621573, 8942998]
IL22 (Interleukin-22) activates [this gene product] [REACH, Sparser, Wang; PMID 15527783, 22922995, 25226283, 25793261, 26649819, 27493089, 28322925, 28526849, 30455690, 31770366, 33788902, 33824326]
JAK3 (Tyrosine-protein kinase JAK3) activates [this gene product] [HPRD, InnateDB, KEGG, KEGG-MEDICUS, PhosphoPoint, REACH, SIGNOR, SPIKE, TCRcuration, Wang; PMID 10037026, 12207328, 31909200, 30029643, 10825200, 16189514, 11406370, 12495636, 12934099, 18988627, 23109003, 23331499]
PTK6 (Protein-tyrosine kinase 6) activates [this gene product] [REACH, SIGNOR, SignaLink3, Sparser, dbPTM, iPTMnet; PMID 26247733, 33391524, 20929863, 12763138, 15592455, 15951569, 16568091, 17389395, 18083107, 18234692, 19534553, 7701321]
FER (Tyrosine-protein kinase Fer) activates [this gene product] [HPRD, PhosphoPoint, PhosphoSite, SIGNOR, Wang, dbPTM, iPTMnet, phosphoELM; PMID 10878010, 12738762, 12763138, 15592455, 15951569, 16568091, 17389395, 18083107, 18234692, 19534553, 7701321]
IRAK1 (Interleukin-1 receptor-associated kinase 1) activates [this gene product] [HPRD, InnateDB, PhosphoPoint, PhosphoSite, REACH, SIGNOR, Sparser, iPTMnet, phosphoELM; PMID 15465816, 10446219, 10521505, 11335711, 11350938, 12576423, 12763138, 14551213, 9343414, 9872331, 19380824]
DYRK2 (Dual specificity tyrosine-phosphorylation-regulated kinase 2) acts on [this gene product] [Kinexus, dbPTM; PMID 12763138, 15465816, 16219639, 17875724, 18234692, 18599021, 18669648, 18691976, 19413330, 7701321]
EGF (Pro-epidermal growth factor) activates [this gene product] [REACH, Sparser, Wang; PMID 12842895, 15173005, 24743778, 25584415, 27110918, 27457246, 28542650, 31900385, 32051269, 32517717]
PRKCE (Protein kinase C epsilon type) activates [this gene product] [HPRD, PhosphoSite, REACH, RLIMS-P, SIGNOR, Sparser, Wang, iPTMnet, phosphoELM; PMID 16418226, 17583567, 19228372, 19567682, 20350291, 21406403, 21480396, 24703937, 27102301, 27679857]
BMX (Cytoplasmic tyrosine-protein kinase BMX) activates [this gene product] [BioGRID, HPRD, HuRI, InnateDB, IntAct, Lit-BM-17, PhosphoPoint, REACH, SIGNOR, SPIKE, Wang; PMID 10688651, 25416956, 25814554, 31515488, 32296183, 21481791, 26267517, 22348200, 16189514]
IL6ST (Interleukin-6 receptor subunit beta) inhibits [this gene product] [BEL-Large-Corpus, BioGRID, HPRD, NetPath, REACH, SPIKE, Wang; PMID 12361954, 12040451, 8272872, 11322950, 18060032, 22545054, 26406371, 30918582, 32509786]
LCK (Tyrosine-protein kinase Lck) activates [this gene product] [HINT, HPRD, Lit-BM-17, NCI-PID, PhosphoPoint, SIGNOR, SPIKE, Wang; PMID 18070987, 10825200, 25814554, 10815799, 11404481, 9344858, 9484840, 10617281, 16189514]
MAP2K1 (Dual specificity mitogen-activated protein kinase kinase 1) activates [this gene product] [NCI-PID, REACH, Wang; PMID 10602027, 12049654, 12681450, 7528668, 7544001, 7568001, 7719937, 7719938, 9305919]
MAP2K2 (Dual specificity mitogen-activated protein kinase kinase 2) activates [this gene product] [BEL-Large-Corpus, NCI-PID, Wang; PMID 10602027, 12681450, 17142955, 7528668, 7544001, 7568001, 7719937, 7719938, 9305919]
PTPN2 (Tyrosine-protein phosphatase non-receptor type 2) inhibits [this gene product] [Adhesome, BioGRID, DEPOD, HPRD, NCI-PID, SIGNOR, SPIKE, Wang; PMID 12359225, 18948751, 35091679, 15588985, 12138178, 15780598, 16431927, 19737086, 16189514]
SYK (Tyrosine-protein kinase SYK) activates [this gene product] [Adhesome, HINT, HPRD, HuRI, IntAct, PhosphoPoint, SIGNOR, SPIKE, Wang; PMID 10777558, 10825200, 21516116, 20133729, 25416956, 31515488, 32296183, 26848618, 16189514]
BLK (Tyrosine-protein kinase Blk) acts on [this gene product] [HuRI, InnateDB, IntAct, NCI-PID; PMID 25416956, 29892012, 31515488, 32296183, 10815799, 11404481, 9344858, 9484840]
PTPN11 (Tyrosine-protein phosphatase non-receptor type 11) activates (majority of sources) or inhibits [this gene product] [Adhesome, BioGRID, HPRD, NetPath, SIGNOR, SPIKE, SignaLink3, Wang; PMID 10409724, 11594781, 36362294, 12040451, 16611743, 16189514, 18508557, 23331499]
RAC1 (Ras-related C3 botulinum toxin substrate 1) activates [this gene product] [Adhesome, CancerCellMap, HPRD, Lit-BM-17, NetPath, REACH, SPIKE, SignaLink3, Sparser, Wang; PMID 11021801, 15705584, 17008315, 19997066, 26430964, 34217063, 16189514, 23331499]
AR (Androgen receptor) acts on [this gene product] [BioGRID, CancerCellMap, Cui2007, HPRD, NetPath, SPIKE, Sparser, Wang; PMID 11322786, 11071847, 11751884, 12804609, 10786674, 12695539, 16713569]
IFNG (Interferon gamma) activates [this gene product] [REACH, RLIMS-P, Sparser, Wang; PMID 10707961, 11960596, 18950705, 22671596, 25584415, 28264935, 33174001]
LYN (Tyrosine-protein kinase Lyn) activates [this gene product] [Adhesome, HINT, NCI-PID, SIGNOR; PMID 12244095, 18070987, 10815799, 11404481, 9344858, 9484840, 17146444]
FGR (Tyrosine-protein kinase Fgr) acts on [this gene product] [HINT, Lit-BM-17, NCI-PID; PMID 12244095, 21988832, 10815799, 11404481, 9344858, 9484840]
FYN (Tyrosine-protein kinase Fyn) acts on [this gene product] [Adhesome, NCI-PID, PhosphoSite, REACH; PMID 12244095, 10815799, 11404481, 27023048, 9344858, 9484840]
MAPK14 (Mitogen-activated protein kinase 14) activates [this gene product] [HPRD, NCI-PID, NetworKIN, PhosphoSite, REACH, SIGNOR, SignaLink3, Wang, iPTMnet, phosphoELM; PMID 17570479, 10201984, 17502367, 18691976, 33809036, 23331499]
LEPR (Leptin receptor) activates [this gene product] [HPRD, NetPath, SIGNOR, SignaLink3, Wang; PMID 8608603, 11445068, 11018044, 18718905, 21166956]
ABL1 (Tyrosine-protein kinase ABL1) activates [this gene product] [REACH, RLIMS-P, SIGNOR, SPIKE; PMID 16846476, 23383209, 20841568, 8940193]
CSK (Tyrosine-protein kinase CSK) acts on [this gene product] [ACSN, REACH; PMID 18829532, 9819392, 11278729, 28978186]
EIF2AK2 (Interferon-induced, double-stranded RNA-activated protein kinase) activates [this gene product] [HPRD, NCI-PID, PhosphoPoint, REACH, SIGNOR; PMID 11350938, 11404481, 25360179, 9343414]
ERBB2 (Receptor tyrosine-protein kinase erbB-2) acts on [this gene product] [DOMINO, HINT, IntAct, Lit-BM-17, PhosphoPoint, SPIKE, Wang; PMID 16273093, 11940572, 19372587, 20876300]
HDAC3 (Histone deacetylase 3) acts on [this gene product] [BioGRID, HPRD, REACH, Sparser; PMID 25892518, 15653507, 28968979, 29540666]
JUN (Transcription factor Jun) acts on [this gene product] [HPRD, NetPath, SPIKE, Sparser, Wang; PMID 10490649, 11356008, 24662938, 16713569]
PDIA3 (Protein disulfide-isomerase A3) activates [this gene product] [BioGRID, HPRD, NetPath, SPIKE, Wang; PMID 12060494, 30612517, 16375900, 16189514]
PTPRT (Receptor-type tyrosine-protein phosphatase T) activates (majority of sources) or inhibits [this gene product] [DEPOD, REACH, SIGNOR, SignaLink3; PMID 17360477, 30208623, 18508557, 23331499]
BDNF (Neurotrophic factor BDNF precursor form) activates [this gene product] [REACH, Sparser, Wang; PMID 21738764, 24260264, 27141442]
CCND1 (G1/S-specific cyclin-D1) inhibits [this gene product] [BioGRID, HINT, HPRD, Wang; PMID 11279133, 15659654, 15950906]
CDK1 (Cyclin-dependent kinase 1) acts on [this gene product] [Kinexus, REACH, RLIMS-P, Sparser, iPTMnet; PMID 12763138, 16669628, 24743777]
CDKN1A (Cyclin-dependent kinase inhibitor 1) inhibits [this gene product] [BioGRID, HPRD, Lit-BM-17, SPIKE, Wang; PMID 10764767, 25241761, 16189514]
CEBPB (CCAAT/enhancer-binding protein beta) activates [this gene product] [BioGRID, NetPath, SPIKE, Wang; PMID 18203738, 11134330, 18266962]
CSF2 (Granulocyte-macrophage colony-stimulating factor) activates [this gene product] [REACH, Sparser, Wang; PMID 10336453, 25605239, 33763491]
CSF3 (Granulocyte colony-stimulating factor) activates [this gene product] [REACH, Sparser, Wang; PMID 10336453, 11071637, 18203738]
DYRK1A (Dual specificity tyrosine-phosphorylation-regulated kinase 1A) acts on [this gene product] [Kinexus, REACH; PMID 12763138, 31454149, 34804119]
EPO (Erythropoietin) activates [this gene product] [REACH, Sparser, Wang; PMID 12763138, 24705157, 25728669]
FES (Tyrosine-protein kinase Fes/Fps) activates [this gene product] [HPRD, PhosphoPoint, REACH, SIGNOR, SPIKE; PMID 9714332, 15003822, 16189514]
GSK3B (Glycogen synthase kinase-3 beta) acts on [this gene product] [NetworKIN, PhosphoSite, REACH, Sparser; PMID 17570479, 24618402, 31862381]
HES1 (Transcription factor HES-1) acts on [this gene product] [Cui2007, HPRD, NetPath, REACH, SPIKE, Wang; PMID 15156153, 19808903, 28157712]
IL6R (Interleukin-6 receptor subunit alpha) activates [this gene product] [HPRD, KEGG, Sparser, Wang; PMID 10982829, 24058749, 28128332]
MAP3K1 (Mitogen-activated protein kinase kinase kinase 1) activates [this gene product] [REACH, RLIMS-P, SIGNOR, iPTMnet; PMID 11278353, 17563747, 29605530]
MAP3K7 (Mitogen-activated protein kinase kinase kinase 7) acts on [this gene product] [HPRD, NetPath, PhosphoPoint, SPIKE, Wang; PMID 15764709, 3031469, 17145710]
MAPK9 (Mitogen-activated protein kinase 9) activates [this gene product] [HPRD, IntAct, PhosphoSite, SIGNOR, Sparser, iPTMnet, phosphoELM; PMID 20871632, 18691976, 21619876]
NCOA1 (Nuclear receptor coactivator 1) activates [this gene product] [HPRD, KEGG, NetPath, SPIKE, Wang; PMID 11773079, 15313931, 16713569]
NGF (Beta-nerve growth factor) activates [this gene product] [REACH, Sparser, Wang; PMID 20209132, 23831387, 27050520]
NLK (Serine/threonine-protein kinase NLK) activates [this gene product] [HPRD, NetPath, PhosphoPoint, SIGNOR, SPIKE, Wang, iPTMnet; PMID 15764709, 17563747, 17145710]
NTRK1 (High affinity nerve growth factor receptor) activates [this gene product] [PhosphoSite, REACH, Sparser, Wang; PMID 16611639, 20209132, 34066153]
PTK2 (Focal adhesion kinase 1) acts on [this gene product] [Adhesome, Lit-BM-17, REACH, Sparser, Wang; PMID 10925297, 25241761, 29036202]
PTPN1 (Tyrosine-protein phosphatase non-receptor type 1) activates (majority of sources) or inhibits [this gene product] [Adhesome, DEPOD, DOMINO, HINT, IntAct, SIGNOR, SPIKE, SignaLink3; PMID 11970898, 15821101, 23331499]
PTPN6 (Tyrosine-protein phosphatase non-receptor type 6) inhibits (majority of sources) or activates [this gene product] [Adhesome, SIGNOR, Wang; PMID 10545526, 15870198, 18508557]
SRI (Sorcin) acts on [this gene product] [DIP, HINT, InnateDB, IntAct, Lit-BM-17, REACH, Sparser; PMID 18330356, 21988832, 28706517]
TSLP (Thymic stromal lymphopoietin) acts on [this gene product] [HPRD, Sparser; PMID 10570284, 11418668, 31885639]
APEX1 (DNA repair nuclease/redox regulator APEX1) activates [this gene product] [InnateDB, SPIKE; PMID 15735682, 20032196]
ATM (Serine-protein kinase ATM) acts on [this gene product] [REACH, SPIKE, Sparser; PMID 24743777, 17525332]
BTK (Tyrosine-protein kinase BTK) inhibits [this gene product] [InnateDB, SIGNOR; PMID 17367410, 9751072]
CREBBP (Histone lysine acetyltransferase CREBBP) activates [this gene product] [HPRD, HPRD-phos, NetPath, Wang; PMID 15649887, 11773079]
CSF3R (Granulocyte colony-stimulating factor receptor) acts on [this gene product] [HPRD, Sparser; PMID 9864141, 10336453]
ESR1 (Estrogen receptor) acts on [this gene product] [NetPath, REACH; PMID 19876927, 28750624]
FOXO1 (Forkhead box protein O1) inhibits [this gene product] [NetPath, SIGNOR, Wang; PMID 19049975, 25510553]
HDAC2 (Histone deacetylase 2) activates [this gene product] [HPRD, Lit-BM-17, SPIKE; PMID 15653507, 25241761]
HGF (Hepatocyte growth factor) activates [this gene product] [REACH, Sparser, Wang; PMID 23648337, 32722178]
HIPK2 (Homeodomain-interacting protein kinase 2) acts on [this gene product] [Kinexus, REACH, Sparser; PMID 12763138, 17064687]
IGF1R (Insulin-like growth factor 1 receptor) acts on [this gene product] [HPRD, InnateDB, PhosphoPoint; PMID 11463827, 16382134]
IL11 (Interleukin-11) activates [this gene product] [REACH, Wang; PMID 19716605, 31864417]
IL22RA1 (Interleukin-22 receptor subunit alpha-1) activates [this gene product] [HINT, Wang; PMID 32807795, 33961781]
IL2RA (Interleukin-2 receptor subunit alpha) activates [this gene product] [HPRD, REACH, Wang; PMID 10602027, 33369280]
IL2RB (Interleukin-2 receptor subunit beta) activates [this gene product] [HPRD, NetPath, SPIKE, Wang; PMID 10602027, 16189514]
KAT5 (Histone acetyltransferase KAT5) inhibits [this gene product] [HPRD, NetPath, SPIKE, Wang; PMID 12551922, 16713569]
KITLG (Kit ligand) activates [this gene product] [REACH, Sparser, Wang; PMID 11071637, 24116056]
MAP3K14 (Mitogen-activated protein kinase kinase kinase 14) activates [this gene product] [REACH, SIGNOR, SPIKE, Sparser, Wang; PMID 17543278, 20685151]
NEK6 (Serine/threonine-protein kinase Nek6) activates [this gene product] [PhosphoSite, REACH, SIGNOR, iPTMnet; PMID 32487755, 20595392]
NFKBIZ (NF-kappa-B inhibitor zeta) inhibits [this gene product] [HINT, Lit-BM-17, SPIKE; PMID 19595668, 21988832]
PDGFRB (Platelet-derived growth factor receptor beta) activates [this gene product] [ACSN, HPRD, PhosphoPoint, Wang; PMID 17496910, 9484840]
PELP1 (Proline-, glutamic acid- and leucine-rich protein 1) activates [this gene product] [Lit-BM-17, REACH, Wang; PMID 15994929, 20014005]
PIK3R1 (Phosphatidylinositol 3-kinase regulatory subunit alpha) activates [this gene product] [Lit-BM-17, NetPath, Wang; PMID 25814554, 15021914]
PIN1 (Peptidyl-prolyl cis-trans isomerase NIMA-interacting 1) acts on [this gene product] [ELM, InnateDB, LMPID, REACH; PMID 17563747, 23750710]
PML (Protein PML) inhibits [this gene product] [HPRD, SPIKE, Wang; PMID 12506013, 16189514]
PTK2B (Protein-tyrosine kinase 2-beta) activates [this gene product] [Adhesome, CancerCellMap, HPRD, InnateDB, NetPath, PhosphoPoint, SIGNOR, Wang; PMID 14963038, 26084289]
PTPN9 (Tyrosine-protein phosphatase non-receptor type 9) inhibits [this gene product] [REACH, SIGNOR; PMID 29558404, 22394684]
PTPRD (Receptor-type tyrosine-protein phosphatase delta) inhibits [this gene product] [DEPOD, SIGNOR, SPIKE; PMID 19478061, 20418918]
RACK1 (Small ribosomal subunit protein RACK1) activates [this gene product] [Adhesome, HPRD, InnateDB, SignaLink3; PMID 16382134, 23331499]
SOCS3 (Suppressor of cytokine signaling 3) inhibits [this gene product] [REACH, Reactome, Wang; PMID 12754505, 27079734]
TRIM28 (Transcription intermediary factor 1-beta) inhibits [this gene product] [InnateDB, SPIKE; PMID 18037959, 18381204]
AKT1 (RAC-alpha serine/threonine-protein kinase) activates [this gene product] [Cui2007, REACH, Wang; PMID 29212252]
CCT2+CCT3+CCT4+CCT5+CCT6A+CCT7+CCT8+TCP1 complex activates [this gene product] [SIGNOR; PMID 36185250]
CXCR4 (C-X-C chemokine receptor type 4) activates [this gene product] [HPRD, Wang; PMID 10506573]
DAB2IP (Disabled homolog 2-interacting protein) inhibits [this gene product] [SIGNOR; PMID 26512963]
DAPK3 (Death-associated protein kinase 3) activates [this gene product] [InnateDB, REACH, RLIMS-P, SIGNOR, Sparser, iPTMnet; PMID 16219639]
DSCAM (Cell adhesion molecule DSCAM) activates [this gene product] [SIGNOR; PMID 30745319]
DSCAML1 (Cell adhesion molecule DSCAML1) activates [this gene product] [SIGNOR; PMID 30745319]
DUSP22 (Dual specificity protein phosphatase 22) acts on [this gene product] [DEPOD; PMID 16636663]
DUSP3 (Dual specificity protein phosphatase 3) inhibits [this gene product] [SIGNOR; PMID 32475380]
DYRK1B (Dual specificity tyrosine-phosphorylation-regulated kinase 1B) acts on [this gene product] [Kinexus; PMID 12763138]
ELP2 (Elongator complex protein 2) inhibits [this gene product] [HPRD, Lit-BM-17, Wang; PMID 10954736]

Intercellular roles and location: intracellular, receptor
SIGNOR pathways: Acute Myeloid Leukemia; EBV infection; EGFR Signaling; IL6 Signaling; LIF in PDAC; Leptin Signaling; Macrophage polarization; Multiple sclerosis; Pancreatic ductal adenocarcinoma (PDA); Rhabdomyosarcoma; SARS-CoV CYTOKINE STORM; iCAF signaling in PDAC
NetPath pathways: Advanced glycation end-products (AGE/RAGE); Androgen receptor (AR); B cell receptor (BCR); Brain-derived neurotrophic factor (BDNF); Epidermal growth factor receptor (EGFR); Fibroblast growth factor-1 (FGF1); Gastrin; Ghrelin; Interleukin-1 (IL-1); Interleukin-11 (IL-11); Interleukin-2 (IL-2); Interleukin-3 (IL-3); Interleukin-4 (IL-4); Interleukin-5 (IL-5); Interleukin-6 (IL-6); Interleukin-7 (IL-7); Interleukin-9 (IL-9); Kit Receptor; Leptin; Notch; Oncostatin-M (OSM); Prolactin; Thymic stromal lymphopoietin (TSLP); Thyroid-stimulating hormone (TSH); Tumor necrosis factor (TNF) alpha
SignaLink pathways: JAK/STAT; Nuclear hormone receptor; T-cell receptor

Target: STAT3 (part 1 of 2)
Identifier: P40763
Protein name: Signal transducer and activator of transcription 3